Mitogens
Homo sapiens, Comparative Toxicogenomics Database, MeSH D008934

Mitogens results in increased expression of protein:
- FAS, FASLG (PMID 15895164)

Mitogens results in increased expression of mRNA:
- IL2 (PMID 16055081)

Mitogens results in increased secretion of protein:
- IL2 (PMID 16055081)

Interactions in context:
- Tacrolimus inhibits the reaction [Zinc Sulfate inhibits the reaction [Mitogens results in increased expression of IL2 mRNA]] (PMID 16055081)
- Zinc Sulfate inhibits the reaction [Mitogens results in increased expression of IL2 mRNA] (PMID 16055081)
- Zinc Sulfate inhibits the reaction [Mitogens results in increased secretion of IL2 protein] (PMID 16055081)

Effects on cell and tissue processes:
- Itraconazole inhibits the reaction [Mitogens results in increased lymphocyte activation], in Neutrophils (PMID 2177039)
- Ketoconazole inhibits the reaction [Mitogens results in increased lymphocyte activation], in Neutrophils (PMID 2177039)
- Mitogens results in increased lymphocyte activation, in Neutrophils (PMID 2177039)
- Mitogens results in increased positive regulation of T cell activation, in CD4-Positive T-Lymphocytes (PMID 26774940)
- [Ouabain co-treated with Mitogens] affects regulation of mitochondrial membrane potential, in Blood, Lymphocytes, Cells, Cultured (PMID 15895164)
